EC 1.3.5.1: succinate dehydrogenase (BRENDA) (part 9 of 12)

Garcia, L.M.; Contreras-Zentella, M.L.; Jaramillo, R.; Benito-Mercade, M.C.; Mendoza-Hernandez, G.; del Arenal, I.P.; Membrillo-Hernandez, J.; Escamilla, J.E. The succinate:menaquinone reductase of Bacillus cereus: characterization of the membrane-bound and purified enzyme (2008), Can. J. Microbiol., 54, 456-466.
Organisms: Bacillus cereus
Reaction and mechanism: succinate + a quinone = fumarate + a quinol (reduction of menaquinone-7 is the rate-limiting step in succinate respiration)
Substrates and products: fumarate + reduced decylubiquinone <=> succinate + decylubiquinone; enzyme also accepts reduced decylubiquinone, reaction of EC 1.3.5.1; enzyme also accetps phenazine methosulfate, reaction of EC 1.3.5.4; succinate + decylubiquinone <=> fumarate + reduced decylubiquinone; succinate + phenazine methosulfate <=> fumarate + reduced phenazine methosulfate
Cofactors: FAD; heme
Inhibitors (-): 2-n-heptyl-4-hydroxyquinolino-N-oxide; malonate (competitive); not inhibitory: thenoyltrifluoroacetone, 2-n-heptyl-4-hydroxyquinoline N-oxide
Ki: 0.00062 mM for 2-n-heptyl-4-hydroxyquinolino-N-oxide (pH 7.6, 30°C); 0.088 mM for malonate (pH 7.6, 30°C)
KM: 0.011 mM for decylubiquinone (pH 7.6, 30°C); 0.33 mM for phenazine methosulfate (pH 7.6, 30°C); 0.64 mM for succinate (pH 7.6, 30°C)
kcat: 77 s-1 for phenazine methosulfate (pH 7.6, 30°C)
Specific activity: 0.0076 µmol/min/mg (electron accepotr 2,6-dichlorophenolindophenol, pH 7.6, 30°C); 0.0076 µmol/min/mg (electron acceptor 2,6-dichlorophenolindophenol, pH 7.6, 30°C)
Localisation: membrane
Subunits: enzyme consists of a 65000 Da flavoprotein SdhA, a 29000 Da iron-sulfur protein SdhB, and a 19000 Da subunit SdhC containing two b-type cytochromes, SDS-PAGE
pH optimum: 7.8 (with decylubiquinone-dichlorophenolindophenol as electron acceptor); 7.8 (with phenazine methosulfate-dichlorophenolindophenyl as electron acceptor)
Temperature optimum: 30 °C (oxidation of succinate, assay at); 30 °C (reduction of fumarate, assay at)
Names used: SQR; SQR (ambiguous); succinate:menaquinone 7-reductase

Schnorpfeil, M.; Janausch, I.G.; Biel, S.; Kroger, A.; Unden, G. Generation of a proton potential by succinate dehydrogenase of Bacillus subtilis functioning as a fumarate reductase (2001), Eur. J. Biochem., 268, 3069-3074.
Organisms: Bacillus subtilis
Function: physiological function fumarate reduction by NADH is catalyzed by an electron transport chain consisting of NADH dehydrogenase NADH:menaquinone reductase, menaquinone, and succinate dehydrogenase operating in the reverse direction, i.e. menaquinol:fumarate reductase. In sdh or aro mutant strains, which lack succinate dehydrogenase or menaquinone, respectively, the activity of fumarate reduction by NADH is missing. The membrane fraction of a mutant lacking functional sdh genes catalyzes fumarate reduction by NADH or 2,3-dimethyl-1,4-naphthoquinol with less than 7% of the wild-type activities. In resting cells fumarate reduction requires glycerol or glucose as the electron donor, which presumably supply NADH for fumarate reduction

Maklashina, E.; Berthold, D.A.; Cecchini, G. Anaerobic expression of Escherichia coli succinate dehydrogenase: functional replacement of fumarate reductase in the respiratory chain during anaerobic growth (1998), J. Bacteriol., 180, 5989-5996.
Organisms: Escherichia coli
Function: physiological function fumarate reductase, which is proficient in succinate oxidation, is able to functionally replace succinate-ubiquinone oxidoreductase in aerobic respiration when conditions are used to allow the expression of the frdABCD operon aerobically. Expression of plasmids which utilize the FRD promoter of the frdABCD operon fused to the sdhCDAB genes to drive expression shows that, under anaerobic growth conditions where fumarate is utilized as the terminal electron acceptor, succinate-ubiquinone oxidoreductase would function to support anaerobic growth of Escherichia coli Escherichia coli

Fernandes, A.S.; Pereira, M.M.; Teixeira, M. The succinate dehydrogenase from the thermohalophilic bacterium Rhodothermus marinus: Redox-Bohr effect on heme bL (2001), J. Bioenerg. Biomembr., 33, 343-352.
Organisms: Rhodothermus marinus
Substrates and products: fumarate + reduced benzyl viologen -> succinate + benzyl viologen; succinate + benzyl viologen -> fumarate + reduced benzyl viologen
Cofactors: heme; iron-sulfur centre (enzyme contains the canonical iron-sulfur centers S1, S2, and S3, as well as two B-type hemes. The S3 center has a high reduction potential of +130 mV and is present in two different conformations, one of which presents an EPR signal with g values at 2.035, 2.009, and 2.001. The apparent midpoint reduction potentials of the hemes, +75 and -65 mV at pH 7.5, are higher than those reported for other enzymes. The heme with the lower potential, heme bL, presents a considerable dependence of the reduction potential with pH, i.e. a redox-Bohr effect, having a pKox of 6.5 and a pKred of 8.7. This behavior is consistent with the proposal that in these enzymes menaquinone reduction occurs close to heme bL, near to the periplasmic side of the membrane, and involving dissipation of the proton transmembrane gradient)
KM: 0.1 mM for fumarate (65°C, pH 6.5); 0.165 mM for succinate (65°C, pH 6.5)
kcat: 79.6 s-1 for fumarate (65°C, pH 6.5)
Subunits: 1 * 70000, flavoprotein, + 1 * 32000, iron-sulfur protein, + 1 * 18000, SDS-PAGE
Molecular weight: 18000 Da (1 * 70000, flavoprotein, + 1 * 32000, iron-sulfur protein, + 1 * 18000, SDS-PAGE); 32000 Da (1 * 70000, flavoprotein, + 1 * 32000, iron-sulfur protein, + 1 * 18000, SDS-PAGE); 70000 Da (1 * 70000, flavoprotein, + 1 * 32000, iron-sulfur protein, + 1 * 18000, SDS-PAGE)
Temperature optimum: 80 °C

Schroder, I.; Gunsalus, R.P.; Ackrell, B.A.; Cochran, B.; Cecchini, G. Identification of active site residues of Escherichia coli fumarate reductase by site-directed mutagenesis (1991), J. Biol. Chem., 266, 13572-13579.
Organisms: Escherichia coli
Substrates and products: fumarate + menaquinol-6 <=> succinate + menaquinone-6; fumarate + reduced benzyl viologen <=> succinate + benzyl viologen; enzyme also accepts artificial electron acceptors, reaction of EC 1.3.99.1; succinate + 2,3-dimethoxy-5-methyl-6-pentyl-1,4-benzoquinone <=> fumarate + 2,3-dimethoxy-5-methyl-6-pentyl-1,4-benzoquinol; succinate + phenazine methosulfate -> fumarate + reduced phenazine methosulfate
Cofactors: 2,3-dimethoxy-5-methyl-6-pentyl-1,4-benzoquinone; benzyl viologen; menaquinol-6; phenazine methosulfate
Variants: C247 (mutation in flavoprotein subunit FrdA. Increase in fumarate reduction rate, slight increase in succinate oxidation. Residue C247 of FrdA is responsible for the N-ethylmaleimide sensitivity shown by fumarate reductase but is not required for catalytic activity or the tight-binding of oxalacetate); H232S (mutation in flavoprotein subunit FrdA. Decrease in fumarate reduction, strong decrease in succinate oxidation. Residue H232 is the general acid-base catalyst); R248H (mutation in flavoprotein subunit FrdA. Strong decrease both in fumarate reduction and in succinate oxidation); R248L (mutation in flavoprotein subunit FrdA. Strong decrease both in fumarate reduction and in succinate oxidation)

Iverson, T.M.; Luna-Chavez, C.; Croal, L.R.; Cecchini, G.; Rees, D.C. Crystallographic studies of the Escherichia coli quinol-fumarate reductase with inhibitors bound to the quinol-binding site (2002), J. Biol. Chem., 277, 16124-16130.
Organisms: Escherichia coli
Protein: frdA (P00363)
Inhibitors (-): 2-heptyl-4-hydroxyquinoline N-oxide (inhibitor blocks the binding of menaquinol at the proximal quinone binding-site, crystallization studies); 2-[1-(p-chlorophenyl)ethyl] 4,6-dinitrophenol (inhibitor blocks the binding of menaquinol at the proximal quinone binding-site, crystallization studies)
Localisation: membrane
Crystal structure: crystal structure of QFR to 3.3 A resolution. Enzyme contains two quinone species, presumably menaquinol, bound to the transmembrane-spanning region. The binding sites for the two quinone molecules are termed QP and QD, indicating their positions proximal, QP, or distal, QD, to the site of fumarate reduction in the hydrophilic flavoprotein and iron-sulfur protein subunits. Co-crystallization studies of the Escherichia coli QFR with the quinol-binding site inhibitors 2-heptyl-4-hydroxyquinoline-N-oxide and 2-[1-(p-chlorophenyl)ethyl] 4,6-dinitrophenol establish that both inhibitors block the binding of MQH2 at the QP site. In the structures with the inhibitor bound at QP, no density is observed at QD. The conserved acidic residue, Glu29 in subunit FrdC, in the Escherichia coli enzyme may act as a proton shuttle from the quinol during enzyme turnover
Names used: QFR

Cecchini, G.; Thompson, C.R.; Ackrell, B.A.; Westenberg, D.J.; Dean, N.; Gunsalus, R.P.; Proc. Natl. Acad. Sci. USA 83, 8898-8902 (1986) Oxidation of reduced menaquinone by the fumarate reductase complex in Escherichia coli requires the hydrophobic FrdD peptide
Organisms: Escherichia coli
Function: physiological function (the FrdD subunit has an essential role both in the interaction of the enzyme with reduced menaquinone and thus in anaerobic respiration with fumarate as electron acceptor, and in binding the enzyme to the membrane)
Variants: isolation of a mutant in the frdD gene encoding the hydrophic subunit of the fumarate reductase complex. In this mutant, fumarate reductase is not as tightly bound to the membrane. The mutation in the FrdD peptide causes an almost total loss of the ability of the enzyme to oxidize either menaquinol-6, or reduced benzyl viologen. The mutation does not impair the ability of the membrane-bound fumarate reductase complex to function with succinate as substrate

Cimen, H.; Han, M.J.; Yang, Y.; Tong, Q.; Koc, H.; Koc, E.C. Regulation of succinate dehydrogenase activity by SIRT3 in mammalian mitochondria (2010), Biochemistry, 49, 304-311.
Organisms: Homo sapiens, Mus musculus
Cofactors: FAD (bound in the succinate dehydrogenase flavoprotein, SdhA, subunit) [Mus musculus, Homo sapiens]
Activators (+): stimulation of SIRT3 expression decreases the level of acetylation of the SdhA subunit and increases Complex II activity in kaempherol-treated cells compared to control and nicotinamide-treated cells [Mus musculus, Homo sapiens]
Localisation: mitochondrion [Mus musculus, Homo sapiens]
Source tissue: K-562 cell [Homo sapiens]; liver [Mus musculus]
Post-translational modification: side-chain modification (reversible acetylation of SdhA reduces the enzyme activity, activation by deacetylation by SIRT3) [Homo sapiens]; side-chain modification (reversible acetylation of SdhA reduces the enzyme activity, activation by deacetylation by SIRT3. Acetylation of SdhA at conserved K179, K485, K498, and K538 residues, structure model, overview. Hyperacetylation of SdhA decreases Complex II activity in SIRT3 knockout mice) [Mus musculus]
pH optimum: 7.2 (assay at) [Mus musculus, Homo sapiens]

Popov, V.N.; Eprintsev, A.T.; Fedorin, D.N.; Igamberdiev, A.U. Succinate dehydrogenase in Arabidopsis thaliana is regulated by light via phytochrome A (2010), FEBS Lett., 584, 199-202.
Organisms: Arabidopsis thaliana
Protein: genes sdh1-2 and sdh2-3
Activators (+): transition from darkness to light causes a short transient increase in the SDH activity followed by a decrease to a half of the original activity
Inhibitors (-): transition from darkness to light causes a short transient increase in the SDH activity followed by a decrease to a half of the original activity
Localisation: mitochondrial inner membrane
Source tissue: leaf; the pattern of SDH activity is consistent in general with the pattern of expression of the genes sdh2-3 and to a lesser extent of sdh1-2
pH optimum: 7.8 (assay at)
Temperature optimum: 25 °C (assay at)
Names used: SDH

Gaupp, R.; Schlag, S.; Liebeke, M.; Lalk, M.; Goetz, F. Advantage of upregulation of succinate dehydrogenase in Staphylococcus aureus biofilms (2010), J. Bacteriol., 192, 2385-2394.
Organisms: Staphylococcus aureus, Staphylococcus aureus HG001, Staphylococcus aureus SA113
Protein: Staphylococcus aureus in biofilms, genes sdhCAB [Staphylococcus aureus, Staphylococcus aureus HG001, Staphylococcus aureus SA113]
Natural substrates and products: succinate + FAD -> fumarate + FADH2 [Staphylococcus aureus, Staphylococcus aureus HG001, Staphylococcus aureus SA113]
Cofactors: cytochrome b558 (SdhC) [Staphylococcus aureus]; FAD (SdhA) [Staphylococcus aureus]; iron-sulfur centre (SdhB) [Staphylococcus aureus]; SDH consists of three subunits: membrane-bound cytochrome b558, SdhC, a flavoprotein containing an FAD binding site, SdhA, and an iron-sulfur protein showing a binding region signature of the 4Fe-4S type, SdhB [Staphylococcus aureus]
Metals and ions: Fe2+ (in the iron-sulfur protein SdhB and the cytochrome b558, SdhC) [Staphylococcus aureus]
Source tissue: differing pH profile in cells and growth of strains SA113 and HG001, overview. Various tricarboxylic acid (TCA) cycle genes, particularly the succinate dehydrogenase genes sdhCAB, are upregulated in Staphylococcus aureus biofilms [Staphylococcus aureus]
Variants: construction of a sdhCAB deletion mutant DELTAsdh [Staphylococcus aureus]
Subunits: SDH consists of three subunits: membrane-bound cytochrome b558, SdhC, a flavoprotein containing an FAD binding site, SdhA, and an iron-sulfur protein showing a binding region signature of the 4Fe-4S type, SdhB [Staphylococcus aureus]
pH optimum: 7.5 (assay at) [Staphylococcus aureus]
Temperature optimum: 37 °C (assay at) [Staphylococcus aureus]

Armstrong, C.; Staples, J.F. The role of succinate dehydrogenase and oxaloacetate in metabolic suppression during hibernation and arousal (2010), J. Comp. Physiol. B, 180, 775-783.
Organisms: Ictidomys tridecemlineatus
Natural substrates and products: succinate + FAD -> fumarate + FADH2
Cofactors: FAD
Specific activity: 0.05-0.095 µmol/min/mg (pH 7.4, 37°C, SDH activity for each metabolic state, i.e. torpor, early arousal, late arousal, interbout euthermia and summer-active, overview)
Localisation: mitochondrion
Source tissue: liver
pH optimum: 7.4 (assay at)
Temperature optimum: 37 °C (assay at)

Karthikeyan, J.; Bavani, G. Effect of cadmium on lactate dehyrogenase isoenzyme, succinate dehydrogenase and Na+-K+-ATPase in liver tissue of rat (2009), J. Environ. Biol., 30, 895-898.
Organisms: Rattus norvegicus, Rattus norvegicus Wistar
Protein: male [Rattus norvegicus, Rattus norvegicus Wistar]
Natural substrates and products: succinate + FAD -> fumarate + FADH2 [Rattus norvegicus, Rattus norvegicus Wistar]
Cofactors: FAD [Rattus norvegicus]
Inhibitors (-): Cd2+ (inhibits possibly due of interfering with energy transport mechanism) [Rattus norvegicus]
Specific activity: 0.0007-0.0011 µmol/min/mg (liver SDH in presence of Cd2+, pH not specified in the publication, temperature not specified in the publication) [Rattus norvegicus]; 0.026 µmol/min/mg (liver SDH, pH not specified in the publication, temperature not specified in the publication) [Rattus norvegicus]
Localisation: mitochondrion [Rattus norvegicus]
Source tissue: liver [Rattus norvegicus]
Names used: SDH [Rattus norvegicus]

Rutter, J.; Winge, D.R.; Schiffman, J.D. Succinate dehydrogenase - Assembly, regulation and role in human disease (2010), Mitochondrion, 10, 393-401.
Organisms: Homo sapiens
Natural substrates and products: succinate + FAD -> fumarate + FADH2
Cofactors: FAD; Fe-S center (the Fe-S centers in Sdh2 consist of a 2Fe-2S center proximal to the FAD site, an adjacent 4Fe-4S center followed by a 3Fe-4S center); heme b
Metals and ions: Fe2+ (the Fe-S centers in Sdh2 consist of a 2Fe-2S center proximal to the FAD site, an adjacent 4Fe-4S center followed by a 3Fe-4S center, heme b)
Activators (+): Tcm62 (importance in SDH assembly)
Localisation: mitochondrial inner membrane (the membrane domain consists of two subunits SdhC and SdhD. The membrane domain contains a bound heme b moiety at the subunit interface with SdhC and SdhD each providing one of the two axial His ligands)
Source tissue: liver
Subunits: the catalytic core SdhA and SdhB subunits contain the redox cofactors that participate in electron transfer to ubiquinone. Sdh1 contains the covalently bound FAD cofactor and the binding site for succinate. Sdh2 contains the three Fe-S centers that mediate electron transfer to ubiquinone in the complex of succinate-ubiquinone dehydrogenase, EC 1.3.5.1, regulation of SDH, overview.The membrane domain consists of two subunits SdhC and SdhD. The membrane domain contains a bound heme b moiety at the subunit interface with SdhC and SdhD each providing one of the two axial His ligands
Cloning: genes encoding subunits SdhC, SdhD, and SdhB are located at 1q21,11q23, and 1p35-36.1
Names used: SDH

Zhang, Y.J.; Li, J.; Zhao, W.; Zhou, M.G. A single amino acid substitution in the SdhB protein of succinate dehydrogenase determines resistance to amicarthiazol in Xanthomonas oryzae pv. oryzae (2010), Pest Manag. Sci., 66, 627-633.
Organisms: Xanthomonas oryzae pv. oryzae, Xanthomonas oryzae pv. oryzae ZJ173
Protein: sdhB (Q6DLZ2), sdhA (Q6DLZ3) (sdhB (Q6DLZ2): subunit SdhB; sdhA (Q6DLZ3): subunit SdhA) [Xanthomonas oryzae pv. oryzae, Xanthomonas oryzae pv. oryzae ZJ173]
Natural substrates and products: succinate + FAD -> fumarate + FADH2 [Xanthomonas oryzae pv. oryzae, Xanthomonas oryzae pv. oryzae ZJ173]
Cofactors: FAD [Xanthomonas oryzae pv. oryzae]
Inhibitors (-): amicarthiazol (i.e. 2-amino-4-methylthiazole -5-carboxanilide, a systemic fungicide. The wild-type enzyme is strongly inhibited by amicarthiazol, while that in resistant mutants is insensitive. A single amino acid substitution H229Y in the SdhB protein of succinate dehydrogenase determines resistance to amicarthiazol, molecular resistance mechanism, overview; i.e. 2-amino-4-methylthiazole-5-carboxanilide, a systemic fungicide. The wild-type enzyme is strongly inhibited by amicarthiazol, while that in resistant mutants is insensitive. A single amino acid substitution H229Y in the SdhB protein of succinate dehydrogenase determines resistance to amicarthiazol, molecular resistance mechanism, overview) [Xanthomonas oryzae pv. oryzae]
Localisation: mitochondrial inner membrane [Xanthomonas oryzae pv. oryzae]
Variants: H229Y (the single amino acid substitution in the SdhB protein of succinate dehydrogenase determines resistance to amicarthiazol, the mutant is insensitive to the fungicide) [Xanthomonas oryzae pv. oryzae]; several resistant mutant strains, the SDH activity of mutant strain XRUVI is clearly lower than that of wild-type strain ZJ173 in the absence of amicarthiazol, overview [Xanthomonas oryzae pv. oryzae]
Subunits: succinate dehydrogenase forms the peripheral part of the succinate-ubiquinone oxidoreductase, EC 1.3.5.1, and is composed of a flavoprotein, SdhA, and an iron-sulfur protein, SdhB [Xanthomonas oryzae pv. oryzae]
Cloning: sdhB from mutant H229Y is ligated into a cosmid, pUFR034, to generate pUFR034RAX, which confers resistance to amicarthiazol when transformed into the wild-type sensitive strain [Xanthomonas oryzae pv. oryzae]
Names used: SDH [Xanthomonas oryzae pv. oryzae]

Eprintsev, A.; Wu, T.; Selivanova, N.; Khasan Khamad, A. Obtaining homogenous preparations of succinate dehydrogenase isoforms from the D-507 strain of Sphaerotilus natans (2012), Appl. Biochem. Microbiol., 48, 541-545.
Organisms: Sphaerotilus natans, Sphaerotilus natans D-507
Protein: two SDG isoforms with different electrophoretic mobility [Sphaerotilus natans, Sphaerotilus natans D-507]
Metals and ions: Br- (activates) [Sphaerotilus natans]; Ca2+ (activates) [Sphaerotilus natans]; Cl- (activates) [Sphaerotilus natans]; K+ (activates) [Sphaerotilus natans]
Activators (+): 3-oxobutyrate [Sphaerotilus natans]; alpha-glycerophosphate [Sphaerotilus natans]; isocitrate [Sphaerotilus natans]
Inhibitors (-): 2-oxoglutarate [Sphaerotilus natans]; oxalate [Sphaerotilus natans]; oxaloacetic acid [Sphaerotilus natans]
Localisation: membrane (bound) [Sphaerotilus natans]
Subunits: the enzyme is part of the tetrameric succinate dehydrogenase complex [Sphaerotilus natans]
Purification: native enzyme by ammonium sulfate fractionation and gel filtration followed by anion exchange chromatography [Sphaerotilus natans]
Names used: SDG [Sphaerotilus natans]; SDG-1 [Sphaerotilus natans]; SDG-2 [Sphaerotilus natans]

Cao, H.; Yue, M.; Li, S.; Bai, X.; Zhao, X.; Du, Y. The impact of MIG1 and/or MIG2 disruption on aerobic metabolism of succinate dehydrogenase negative Saccharomyces cerevisiae (2011), Appl. Microbiol. Biotechnol., 89, 733-738.
Organisms: Saccharomyces cerevisiae, Saccharomyces cerevisiae BY4742
Protein: gene sdh2s [Saccharomyces cerevisiae, Saccharomyces cerevisiae BY4742]
Cloning: gene sdh2, disruption of the SDH2 gene and transformation into the sdh1 mutant strain, resulting in SDH-negative strain B2S [Saccharomyces cerevisiae]
Names used: SDH2 [Saccharomyces cerevisiae]

Lemos, R.S.; Gomes, C.M.; Teixeira, M. Acidianus ambivalens complex II typifies a novel family of succinate dehydrogenases (2001), Biochem. Biophys. Res. Commun., 281, 141-150.
Organisms: Acidianus ambivalens
Protein: sdhA (O73937), D1866_05780 (O73939), D1866_05785 (O73940) (O73937: FAD-containing subunit SdhA, O73937: iron-sulfur subunit SdhB, O73939: subunit SdhC, O73940: subunit SdhD)
Natural substrates and products: succinate + caldariellaquinone <=> fumarate + caldariellaquinol
Cofactors: FAD (the enzyme complex contains one molecule of covalently bound FAD)
Metals and ions: Iron (the enzyme complex contains 10 Fe atoms. It contains the canonical centres S1 ([2Fe-2S]+2/+1) and S2 ([4Fe-4S]+2/+1) but lacks centre S3 ([3Fe-4S]+1/0). The iron-sulfur subunit contains an extra cysteine that may allow the binding of a new centre, most probably a tetranuclear one)
Localisation: membrane (membrane anchoring based on the amphipathic nature of the putative helices found in subunit SdhC, is suggested)
Subunits: x * 67000 + x * 33000 + x * 28000 + x * 14000, SDS-PAGE
Molecular weight: 14000 Da (x * 67000 + x * 33000 + x * 28000 + x * 14000, SDS-PAGE); 28000 Da (x * 67000 + x * 33000 + x * 28000 + x * 14000, SDS-PAGE); 33000 Da (x * 67000 + x * 33000 + x * 28000 + x * 14000, SDS-PAGE); 67000 Da (x * 67000 + x * 33000 + x * 28000 + x * 14000, SDS-PAGE)
Names used: succinate:quinone oxidoreductase

Eprintsev, A.; Selivanova, N.; Fedorin, D.; Bashkin, S.; Selezneva, E.; Dadakina, I.; Ali, S. The role of calcium cations in the mechanism of phytochrome-dependent regulation of the sdh1-2 gene expression and succinate dehydrogenase activity in maize leaves (2012), Biochemistry (Moscow), 6, 310-313.
Organisms: Zea mays
Protein: gene sdh1-2
Metals and ions: Ca2+ (role of calcium cations in the mechanism of phytochrome-dependent regulation of the sdh1-2 gene expression and succinate dehydrogenase activity in maize leaves, overview)
Source tissue: leaf; seedling

Li, Z.; Shokes, J.E.; Kounosu, A.; Imai, T.; Iwasaki, T.; Scott, R.A. X-ray absorption spectroscopic analysis of reductive [2Fe-2S] cluster degradation in hyperthermophilic archaeal succinate:caldariellaquinone oxidoreductase subunits (2003), Biochemistry, 42, 15003-15008.
Organisms: Sulfurisphaera tokodaii, Sulfurisphaera tokodaii 7
Protein: sdhA (F9VN10), sdhB (Q9C4L8), sdhC (F9VN12), sdhD (F9VN13) (sdhA (F9VN10), sdhB (Q9C4L8), sdhC (F9VN12), sdhD (F9VN13): F9VN10: subunit sdhA, Q9C4L8: subunit sdhB, F9VN12: subunit sdhC, F9VN13: subunit sdhD) [Sulfurisphaera tokodaii, Sulfurisphaera tokodaii 7]
Metals and ions: iron-sulfur centre (K-edge X-ray absorption spectroscopy is used to monitor the structural changes of their Fe sites in the irreversible [2Fe-2S] cluster degradation process. Regardless of the differences in the cluster-ligating cysteine motifs and the XAS-detectable [2Fe-2S]2+ cluster environments, a complete reductive breakdown of the [2Fe-2S] clusters results in the appearance of a new Fourier transform peak at about 3.3 A with a concomitant loss of the Fe-Fe interaction at ca. 2.7 A for both proteins. The results suggest that a biological [2Fe-2S] cluster breakdown under reducing conditions generally releases Fe2+ from the polypeptide chain into the aqueous solution, and the Fe2+ might then be recruited as a secondary ferrous iron source for de novo biosynthesis and/or regulation of iron-binding enzymes in the cellular system) [Sulfurisphaera tokodaii]; [2Fe-2S]-center (the [2Fe-2S] cluster in SdhB-N and center C in SdhC are two succinate reducible high-potential centers detected in the archaeal succinate:caldariellaquinone oxidoreductase complex that differ in their arrangements of the cluster-binding cysteine motifs and the local cluster surroundings. a biological [2Fe-2S] cluster breakdown under reducing conditions generally releases Fe2+ from the polypeptide chain into the aqueous solution, and the Fe2+ might then be recruited as a secondary ferrous iron source for de noVo biosynthesis and/or regulation of iron-binding enzymes in the cellular system) [Sulfurisphaera tokodaii]
Cloning: SdhC and the N-terminal domain fragment of SdhB of respiratory complex II are overproduced in Escherichia coli [Sulfurisphaera tokodaii]
Names used: succinate dehydrogenase (caldariellaquinone) [Sulfurisphaera tokodaii]; succinate:caldariellaquinone oxidoreductase [Sulfurisphaera tokodaii]

Gomes, C.M.; Lemos, R.S.; Teixeira, M.; Kletzin, A.; Huber, H.; Stetter, K.O.; Schäfer, G.; Anemüller, S. The unusual iron sulfur composition of the Acidianus ambivalens succinate dehydrogenase complex (1999), Biochim. Biophys. Acta, 1411, 134-141.
Organisms: Acidianus ambivalens, Acidianus infernus, Saccharolobus solfataricus
Protein: sdhA (O73937), D1866_05780 (O73939), D1866_05785 (O73940) (sdhA (O73937), sdhA (O73937), D1866_05780 (O73939), D1866_05785 (O73940): O73937: FAD-containing subunit SdhA, O73937: iron-sulfur subunit SdhB, O73939: subunit SdhC, O73940: subunit SdhD) [Acidianus ambivalens]
Natural substrates and products: fumarate + reduced acceptor <=> succinate + acceptor (the obligate autotroph requires fumarate reductase activity if it performs CO2 fixation via a reductive citric acid cycle) [Acidianus ambivalens]; succinate + caldariellaquinone <=> fumarate + caldariellaquinol [Acidianus ambivalens]
Substrates and products: fumarate + reduced benzyl viologen <=> succinate + oxidized benzyl viologen [Acidianus ambivalens]; succinate + oxidized 2,6-dichlorophenolindophenol <=> fumarate + reduced 2,6-dichlorophenolindophenol [Acidianus ambivalens]; succinate + oxidized benzyl viologen <=> fumarate + reduced benzyl viologen [Acidianus ambivalens]
Cofactors: FAD (SdhA is the FAD-containing subunit) [Acidianus ambivalens]
Metals and ions: Iron (SdhB is the iron-sulfur subunit) [Acidianus ambivalens]; Iron-sulfur cluster (the enzyme has an unusual iron-sulfur cluster composition in respect to that of the canonical succinate dehydrogenases. Center S3, the succinate responsive [3Fe-4S]1+/0 cluster of succinate dehydrogenases, is not present. The remaining centers, clusters S1 ([2Fe-2S]1+/2+) and S2 ([4Fe-4S]2+/1+), can be observed) [Saccharolobus solfataricus]; Iron-sulfur cluster (the enzyme has an unusual iron-sulfur cluster composition with respect to that of the canonical succinate dehydrogenases. Center S3, the succinate responsive [3Fe-4S]1+/0 cluster of succinate dehydrogenases, is not present in membranes prepared from aerobically grown Acidianus ambivalens, nor in partially purified complex fractions. It is replaced by a second [4Fe-4S] center, by incorporation of an additional cysteine, at the cysteine cluster binding motif (CxxYxxCxxxC-->CxxCxxCxxxC). The remaining centers, clusters S1 ([2Fe-2S]1+/2+) and S2 ([4Fe-4S]2+/1+), can be observed) [Acidianus ambivalens]; Iron-sulfur cluster (the enzyme has an unusual iron-sulfur cluster composition with respect to that of the canonical succinate dehydrogenases. Center S3, the succinate responsive [3Fe-4S]1+/0 cluster of succinate dehydrogenases, is not present. The remaining centers, clusters S1 ([2Fe-2S]1+/2+) and S2 ([4Fe-4S]2+/1+), can be observed) [Acidianus infernus]
KM: 0.06 mM for fumarate (pH 6.5, 70°C, detergent treated membranes from aerobic growth) [Acidianus ambivalens]; 0.06 mM for fumarate (pH 6.5, 70°C, determined for activity in membranes from aerobic growth) [Acidianus ambivalens]; 0.08 mM for fumarate (pH 6.5, 70°C, detergent treated membranes from anaerobic growth) [Acidianus ambivalens]; 0.3 mM for succinate (pH 6.5, 70°C, detergent treated membranes from anaerobic growth) [Acidianus ambivalens]; 0.5 mM for succinate (pH 6.5, 70°C, detergent treated membranes from aerobic growth) [Acidianus ambivalens]; 0.5 mM for succinate (pH 6.5, 70°C, determined for activity in membranes from aerobic growth) [Acidianus ambivalens]
Localisation: membrane [Saccharolobus solfataricus, Acidianus ambivalens, Acidianus infernus]
Source tissue: culture condition:aerobically-grown cell [Acidianus ambivalens]
pH optimum: 6.5 (assay at) [Acidianus ambivalens]
Temperature optimum: 70 °C (assay at) [Acidianus ambivalens]; 75-81 °C (from 30°C to 75°C the activity increases 45fold, with an optimum temperature between 75°C and 81°C) [Acidianus ambivalens]
Temperature range: 30-75 °C (from 30°C to 75°C the activity increases 45fold, with an optimum temperature between 75°C and 81°C) [Acidianus ambivalens]

Kolaj-Robin, O.; OKane, S.R.; Nitschke, W.; Leger, C.; Baymann, F.; Soulimane, T. Biochemical and biophysical characterization of succinate: quinone reductase from Thermus thermophilus (2011), Biochim. Biophys. Acta, 1807, 68-79.
Organisms: Thermus thermophilus, Thermus thermophilus HB8 / ATCC 27634 / DSM 579
Protein: gene products of sdhDCAB operon as genuine subunits of succinate:quinone reductase [Thermus thermophilus, Thermus thermophilus HB8 / ATCC 27634 / DSM 579]
Substrates and products: no activity with 1,4-benzoquinone [Thermus thermophilus, Thermus thermophilus HB8 / ATCC 27634 / DSM 579]; succinate + 1,4-naphthoquinone -> fumarate + 1,4-naphthoquinol (with 2,6-dichlorophenolindophenol) [Thermus thermophilus, Thermus thermophilus HB8 / ATCC 27634 / DSM 579]; succinate + duroquinone -> fumarate + duroquinol (with 2,6-dichlorophenolindophenol) [Thermus thermophilus]; succinate + menadione -> fumarate + menadiol (with 2,6-dichlorophenolindophenol) [Thermus thermophilus]; succinate + oxidized 2,6-dichlorophenolindophenol -> fumarate + reduced 2,6-dichlorophenolindophenol [Thermus thermophilus, Thermus thermophilus HB8 / ATCC 27634 / DSM 579]; succinate + oxidized 2,6-dichlorophenolindophenol <=> fumarate + reduced 2,6-dichloroindophenol [Thermus thermophilus, Thermus thermophilus HB8 / ATCC 27634 / DSM 579]; succinate + phenazine methosulfate -> fumarate + reduced phenazine methosulfate (with 2,6-dichlorophenolindophenol, best substrate) [Thermus thermophilus, Thermus thermophilus HB8 / ATCC 27634 / DSM 579]
Cofactors: FAD [Thermus thermophilus]; heme (the enzyme contains two heme b cofactors, a di-heme) [Thermus thermophilus]
Metals and ions: Fe2+ (existence of [2Fe-2S], [4Fe-4S] and [3Fe-4S] iron-sulfur clusters within the purified protein, electron paramagnetic resonance spectroscopy, influence of the substrate on the signal corresponding to the [2Fe-2S] cluster, overview) [Thermus thermophilus]
Inhibitors (-): 3-nitropropionic acid [Thermus thermophilus]; diethyl oxaloacetate [Thermus thermophilus]; malonate [Thermus thermophilus]; nonyl-4-hydroxyquinoline-N-oxide [Thermus thermophilus]
KM: steady-state kinetic measurements show that the enzyme displays standard Michaelis-Menten kinetics at a low temperature of 30°C but exhibits deviation from it at a higher temperature of 70°C, the enzyme shows positive cooperativity at higher temperatures [Thermus thermophilus]; 0.21 mM for succinate (pH 7.6, 30°C) [Thermus thermophilus]
kcat: 1.67 s-1 for menadione (with 2,6-dichlorophenolindophenol, pH 7.6, 30°C) [Thermus thermophilus]; 1.83 s-1 for oxidized 2,6-dichlorophenolindophenol (pH 7.6, 30°C) [Thermus thermophilus]; 2.167 s-1 for duroquinone (with 2,6-dichlorophenolindophenol, pH 7.6, 30°C) [Thermus thermophilus]; 3.67 s-1 for 1,4-Naphthoquinone (with 2,6-dichlorophenolindophenol, pH 7.6, 30°C) [Thermus thermophilus]; 8.33 s-1 for phenazine methosulfate (with 2,6-dichlorophenolindophenol, pH 7.6, 30°C) [Thermus thermophilus]
Function: evolution (the enzyme as respiratory complex II belongs to the succinate:quinone oxidoreductases superfamily that comprises succinate:quinone reductases and quinol:fumarate reductases) [Thermus thermophilus]; the membrane part of the enzyme is functionally connected to the active site, structure-function relationship, overview [Thermus thermophilus]
Localisation: membrane (the membrane part of the enzyme is functionally connected to the active site) [Thermus thermophilus]
Subunits: circular dichroism and blue-native polyacrylamide gel electrophoresis reveal that the enzyme forms a trimer with a predominantly helical fold, overview [Thermus thermophilus]; trimer (the enzyme forms a trimer of single subunits consisting of four polypeptides: 1 * 54000, flavoprotein SdhA, + 1 * 27000, iron-sulfur protein SdhB, + 1 * 14000, SdhC, + 1 * 15000, membrane anchor protein SdhD, SDS-PAGE) [Thermus thermophilus]
Molecular weight: 14000 Da (the enzyme forms a trimer of single subunits consisting of four polypeptides: 1 * 54000, flavoprotein SdhA, + 1 * 27000, iron-sulfur protein SdhB, + 1 * 14000, SdhC, + 1 * 15000, membrane anchor protein SdhD, SDS-PAGE) [Thermus thermophilus]; 15000 Da (the enzyme forms a trimer of single subunits consisting of four polypeptides: 1 * 54000, flavoprotein SdhA, + 1 * 27000, iron-sulfur protein SdhB, + 1 * 14000, SdhC, + 1 * 15000, membrane anchor protein SdhD, SDS-PAGE) [Thermus thermophilus]; 27000 Da (the enzyme forms a trimer of single subunits consisting of four polypeptides: 1 * 54000, flavoprotein SdhA, + 1 * 27000, iron-sulfur protein SdhB, + 1 * 14000, SdhC, + 1 * 15000, membrane anchor protein SdhD, SDS-PAGE) [Thermus thermophilus]; 54000 Da (the enzyme forms a trimer of single subunits consisting of four polypeptides: 1 * 54000, flavoprotein SdhA, + 1 * 27000, iron-sulfur protein SdhB, + 1 * 14000, SdhC, + 1 * 15000, membrane anchor protein SdhD, SDS-PAGE) [Thermus thermophilus]; 500000 Da (native PAGE) [Thermus thermophilus]
pH optimum: 7-8 [Thermus thermophilus]
Temperature optimum: 70 °C [Thermus thermophilus]
Purification: wild-type enzyme by gel filtration to remove Triton X-100, and anion exchange chromatography, followed by hydroxylapatite chromatography, and again anion exchange chromatography and gel filtration [Thermus thermophilus]
Names used: DCPIP oxidoreductase [Thermus thermophilus]; SQR [Thermus thermophilus]; succinate-2,6-dichlorophenolindophenol oxidoreductase [Thermus thermophilus]; succinate:quinone reductases [Thermus thermophilus]